Regulon: Glycine regulon
Organism: Staphylococcus haemolyticus JCSC1435
Source: RegPrecise 3
Regulator type: RNA regulatory element
Size: 3 genes in 1 operons
Method: comparative genomics reconstruction; positions are relative to the first gene's start codon
Biological process: Glycine metabolism
Effector: Glycine
Regulator family: RF00504
Regulog: Glycine - Staphylococcaceae

Regulated operons:
- gcvT-gcvP1-gcvP2. Element: TGATCAGTATTAGAG... at -191 (score 53.2). Genes: gcvT (SH1379): Aminomethyltransferase (glycine cleavage system T protein) (EC 2.1.2.10); gcvP1 (SH1380): Glycine dehydrogenase [decarboxylating] (glycine cleavage system P1 protein) (EC 1.4.4.2); gcvP2 (SH1381): Glycine dehydrogenase [decarboxylating] (glycine cleavage system P2 protein) (EC 1.4.4.2).
